MNXR189509: reaction in the MetaNetX namespace

Reaction: Aquacob(III)alamin = Vitamin B12r
Not balanced or not checked.
Compounds:
- Aquacob(III)alamin (MNXM1104282; keggC:C00992), C62H90CoN13O15P, charge 1, SMILES CC1=CC2=C(C=C1C)N([C@H]1O[C@H](CO)[C@@H](OP(=O)(O)O[C@H](C)CNC(=O)CC[C@@]3(C)/C4=C(\C)C5=N/C(=C\C6=N/C(=C(/C)C7=N[C@@](C)(C([C@@H]3CC(N)=O)N4[Co+]O)[C@@](C)(CC(N)=O)[C@@H]7CCC(N)=O)[C@@](C)(CC(N)=O)[C@@H]6CCC(N)=O)C(C)(C)[C@@H]5CCC(N)=O)[C@H]1O)C=N2
- Vitamin B12r (MNXM1104738; seedM:cpd00423), C62H87CoN13O14P, charge -1, SMILES CC1=C(C)C=C2C(=C1)N1C=[N+]2[C@H]2O[C@H](CO)[C@@H](OP(=O)([O-])O[C@H](C)CNC(=O)CC[C@@]3(C)C4=C(C)C5=[N+]6C(=CC7=C(CCC(N)=O)[C@](C)(CC(N)=O)C8=C(C)C9=[N+]%10[C@@](C)([C@@H]([C@@H]3CC(N)=O)N4[Co-3]16%10N78)[C@@](C)(CC(N)=O)[C@@H]9CCC(N)=O)C(C)(C)[C@@H]5CCC(N)=O)[C@H]2O

The same reaction in each source database:
- KEGG R00097: Cob(II)alamin <=> Aquacob(III)alamin
